One subsystem of iEcSMS35_1347, a genome-scale metabolic model of Escherichia coli SMS-3-5: 38 reactions and 29 genes.

1. D-alanine-D-alanine dipeptidase, EC 3.4.13.22
   D-Alanyl-D-alanine + H2O -> 2 D-Alanine  (cytosol)
   Genes: ddpX [EcSMS35_1685]
   Rhea 20662, 20664; KEGG R07651; MetaNetX MNXR95675

2. Murein D,D-endopeptidase (murein3px4p) (periplasm)
   H2O + Two disacharide linked murein units, tripeptide crosslinked tetrapeptide (A2pm->D-ala) (middle of chain) -> Two linked disacharide tetrapeptide and tripeptide murein units (uncrosslinked, middle of chain)  (periplasm)
   Genes: dacB [EcSMS35_3478] or mepA [EcSMS35_2485] or pbpG [EcSMS35_0910]
   MetaNetX MNXR101435

3. Murein lytic transglycosylase (murein4p3p) (periplasm)
   Two linked disacharide tetrapeptide and tripeptide murein units (uncrosslinked, middle of chain) -> N-Acetyl-D-glucosamine(anhydrous)N-Acetylmuramyl-tripeptide + N-Acetyl-D-glucosamine(anhydrous)N-Acetylmuramyl-tetrapeptide  (periplasm)
   Genes: mltE [EcSMS35_1955] or EcSMS35_2712 or mltC [EcSMS35_3106] or slt [EcSMS35_4943] or mltA [EcSMS35_2954] or mltB [EcSMS35_2824]
   MetaNetX MNXR143246

4. N-Acetyl-D-glucosamine(anhydrous)N-Acetylmuramyl-tripeptide amidase (periplasm)
   N-Acetyl-D-glucosamine(anhydrous)N-Acetylmuramyl-tripeptide + H2O -> L-alanine-D-glutamate-meso-2,6-diaminoheptanedioate + N-Acetyl-D-glucosamine(anhydrous)N-Acetylmuramic acid  (periplasm)
   Genes: amiA [EcSMS35_2590] or amiC1 [EcSMS35_2964] or amiB [EcSMS35_4640]
   MetaNetX MNXR95543

5. Tripeptide (LalaDgluMdap) transport via ABC system (periplasm)
   L-alanine-D-glutamate-meso-2,6-diaminoheptanedioate [periplasm] + ATP [cytosol] + H2O [cytosol] -> L-alanine-D-glutamate-meso-2,6-diaminoheptanedioate [cytosol] + ADP [cytosol] + H+ [cytosol] + Phosphate [cytosol]
   Genes: mppA [EcSMS35_1792] and oppB [EcSMS35_1896] and oppC [EcSMS35_1895] and oppD [EcSMS35_1894] and oppF [EcSMS35_1893]
   MetaNetX MNXR94970

6. L-alanyl-gamma-D-glutamyl-meso-diaminopimelate hydrolase
   L-alanine-D-glutamate-meso-2,6-diaminoheptanedioate + H2O -> Meso-2,6-Diaminoheptanedioate + L-alanine-D-glutamate  (cytosol)
   Genes: EcSMS35_1797
   MetaNetX MNXR101002

7. L-alanyl-gamma-glutamate epimerase, EC 5.1.1.20
   L-alanine-D-glutamate <-> L-alanine-L-glutamate  (cytosol)
   Genes: EcSMS35_1796
   Rhea 28394, 28395; KEGG R10938; MetaNetX MNXR95690

8. L-alanyl-gamma-L-glutamate peptidase, EC 3.4.13.18
   L-alanine-L-glutamate + H2O -> L-Alanine + L-Glutamate  (cytosol)
   Genes: pepD [EcSMS35_0291]
   Rhea 29336, 29337; MetaNetX MNXR101011

9. UDP-N-acetylmuramate:L-alanyl-gamma-D-glutamyl-meso-diaminopimelate ligase
   L-alanine-D-glutamate-meso-2,6-diaminoheptanedioate + ATP + UDP-N-acetylmuramate -> ADP + H+ + Phosphate + UDP-N-acetylmuramoyl-L-alanyl-D-gamma-glutamyl-meso-2,6-diaminopimelate  (cytosol)
   Genes: mpl [EcSMS35_4711]
   MetaNetX MNXR143440

10. GlcNAc-anhMurNAc transport in via proton symport (periplasm)
   N-Acetyl-D-glucosamine(anhydrous)N-Acetylmuramic acid [periplasm] + H+ [periplasm] -> N-Acetyl-D-glucosamine(anhydrous)N-Acetylmuramic acid [cytosol] + H+ [cytosol]
   Genes: EcSMS35_0474
   MetaNetX MNXR95555

11. N-Acetyl-D-glucosamine(anhydrous)N-Acetylmuramyl beta -1,4-N-acetylglucosaminidase
   N-Acetyl-D-glucosamine(anhydrous)N-Acetylmuramic acid + H2O -> N-Acetyl-D-glucosamine + 1,6-anhydrous-N-Acetylmuramate  (cytosol)
   Genes: nagZ [EcSMS35_2019]
   MetaNetX MNXR95550

12. N-acetylglucosamine kinase, EC 2.7.1.59
   N-Acetyl-D-glucosamine + ATP -> N-Acetyl-D-glucosamine 6-phosphate + ADP + H+  (cytosol)
   Genes: nagK [EcSMS35_2007]
   Rhea 17420, 17418; KEGG R01201; MetaNetX MNXR95249

13. 1,6-anhydrous-N-Acetylmuramate kinase
   1,6-anhydrous-N-Acetylmuramate + ATP + H2O -> N-acetylmuramate 6-phosphate + ADP + H+  (cytosol)
   Genes: anmK [EcSMS35_1559]
   MetaNetX MNXR95840

14. GlcNAc-anhMurNAc tripeptide transport in via proton symport (periplasm)
   N-Acetyl-D-glucosamine(anhydrous)N-Acetylmuramyl-tripeptide [periplasm] + H+ [periplasm] -> N-Acetyl-D-glucosamine(anhydrous)N-Acetylmuramyl-tripeptide [cytosol] + H+ [cytosol]
   Genes: EcSMS35_0474
   MetaNetX MNXR95545

15. N-Acetyl-D-glucosamine(anhydrous)N-Acetylmuramyl-tripeptide amidase
   N-Acetyl-D-glucosamine(anhydrous)N-Acetylmuramyl-tripeptide + H2O -> L-alanine-D-glutamate-meso-2,6-diaminoheptanedioate + N-Acetyl-D-glucosamine(anhydrous)N-Acetylmuramic acid  (cytosol)
   Genes: ampD [EcSMS35_0113]
   MetaNetX MNXR95543

16. N-Acetyl-D-glucosamine(anhydrous)N-Acetylmuramyl-tripeptide beta -1,4-N-acetylglucosaminidase
   N-Acetyl-D-glucosamine(anhydrous)N-Acetylmuramyl-tripeptide + H2O -> N-Acetyl-D-glucosamine + 1,6-anhydrous-N-Acetylmuramyl-tripeptide  (cytosol)
   Genes: nagZ [EcSMS35_2019]
   MetaNetX MNXR95544

17. Anhydrous-N-Acetylmuramyl-tripeptide amidase
   1,6-anhydrous-N-Acetylmuramyl-tripeptide + H2O -> L-alanine-D-glutamate-meso-2,6-diaminoheptanedioate + 1,6-anhydrous-N-Acetylmuramate  (cytosol)
   Genes: ampD [EcSMS35_0113]
   MetaNetX MNXR95792

18. GlcNAc-anhMurNAc tetrapeptide transport in via proton symport (periplasm)
   N-Acetyl-D-glucosamine(anhydrous)N-Acetylmuramyl-tetrapeptide [periplasm] + H+ [periplasm] -> N-Acetyl-D-glucosamine(anhydrous)N-Acetylmuramyl-tetrapeptide [cytosol] + H+ [cytosol]
   Genes: EcSMS35_0474
   MetaNetX MNXR95549

19. N-Acetyl-D-glucosamine(anhydrous)N-Acetylmuramyl-tetrapeptide beta -1,4-N-acetylglucosaminidase
   N-Acetyl-D-glucosamine(anhydrous)N-Acetylmuramyl-tetrapeptide + H2O -> N-Acetyl-D-glucosamine + 1,6-anhydrous-N-Acetylmuramyl-tetrapeptide  (cytosol)
   Genes: nagZ [EcSMS35_2019]
   MetaNetX MNXR95548

20. Anhydrous-N-Acetylmuramyl-tetrapeptide amidase
   1,6-anhydrous-N-Acetylmuramyl-tetrapeptide + H2O -> L-alanine-D-glutamate-meso-2,6-diaminoheptanedioate-D-alanine + 1,6-anhydrous-N-Acetylmuramate  (cytosol)
   Genes: ampD [EcSMS35_0113]
   MetaNetX MNXR95793

21. Tetrapeptide L,D-carboxypeptidase
   L-alanine-D-glutamate-meso-2,6-diaminoheptanedioate-D-alanine + H2O -> L-alanine-D-glutamate-meso-2,6-diaminoheptanedioate + D-Alanine  (cytosol)
   Genes: ldcA [EcSMS35_1956]
   MetaNetX MNXR95049

22. UDP-N-acetylmuramate:L-alanyl-gamma-D-glutamyl-meso-diaminopimelate-D-alanine ligase
   L-alanine-D-glutamate-meso-2,6-diaminoheptanedioate-D-alanine + ATP + UDP-N-acetylmuramate -> ADP + H+ + Phosphate + UDP-N-acetylmuramoyl-L-alanyl-D-gamma-glutamyl-meso-2,6-diaminopimelate-D-alanine  (cytosol)
   Genes: mpl [EcSMS35_4711]
   MetaNetX MNXR143441

23. UDP-N-acetylmuramoyl-L-alanyl-D-gamma-glutamyl-meso-2,6-diaminopimelate-D-alanine L,D-carboxypeptidase
   H2O + UDP-N-acetylmuramoyl-L-alanyl-D-gamma-glutamyl-meso-2,6-diaminopimelate-D-alanine -> D-Alanine + UDP-N-acetylmuramoyl-L-alanyl-D-gamma-glutamyl-meso-2,6-diaminopimelate  (cytosol)
   Genes: ldcA [EcSMS35_1956]
   MetaNetX MNXR105116

24. Anhydrous-N-Acetylmuramyl-tetrapeptide L,D-carboxypeptidase
   1,6-anhydrous-N-Acetylmuramyl-tetrapeptide + H2O -> D-Alanine + 1,6-anhydrous-N-Acetylmuramyl-tripeptide  (cytosol)
   Genes: ldcA [EcSMS35_1956]
   MetaNetX MNXR95794

25. N-Acetyl-D-glucosamine(anhydrous)N-Acetylmuramyl-tetrapeptide amidase
   N-Acetyl-D-glucosamine(anhydrous)N-Acetylmuramyl-tetrapeptide + H2O -> L-alanine-D-glutamate-meso-2,6-diaminoheptanedioate-D-alanine + N-Acetyl-D-glucosamine(anhydrous)N-Acetylmuramic acid  (cytosol)
   Genes: ampD [EcSMS35_0113]
   MetaNetX MNXR95546

26. N-Acetyl-D-glucosamine(anhydrous)N-Acetylmuramyl-tetrapeptide L,D-carboxypeptidase
   N-Acetyl-D-glucosamine(anhydrous)N-Acetylmuramyl-tetrapeptide + H2O -> D-Alanine + N-Acetyl-D-glucosamine(anhydrous)N-Acetylmuramyl-tripeptide  (cytosol)
   Genes: ldcA [EcSMS35_1956]
   MetaNetX MNXR95547

27. N-Acetyl-D-glucosamine(anhydrous)N-Acetylmuramyl-tetrapeptide amidase (periplasm)
   N-Acetyl-D-glucosamine(anhydrous)N-Acetylmuramyl-tetrapeptide + H2O -> L-alanine-D-glutamate-meso-2,6-diaminoheptanedioate-D-alanine + N-Acetyl-D-glucosamine(anhydrous)N-Acetylmuramic acid  (periplasm)
   Genes: amiA [EcSMS35_2590] or amiC1 [EcSMS35_2964] or amiB [EcSMS35_4640]
   MetaNetX MNXR95546

28. Tetrapeptide L,D-carboxypeptidase (periplasm)
   L-alanine-D-glutamate-meso-2,6-diaminoheptanedioate-D-alanine + H2O -> L-alanine-D-glutamate-meso-2,6-diaminoheptanedioate + D-Alanine  (periplasm)
   MetaNetX MNXR95049

29. Tetrapeptide (LalaDgluMdapDala) transport via ABC system (periplasm)
   L-alanine-D-glutamate-meso-2,6-diaminoheptanedioate-D-alanine [periplasm] + ATP [cytosol] + H2O [cytosol] -> L-alanine-D-glutamate-meso-2,6-diaminoheptanedioate-D-alanine [cytosol] + ADP [cytosol] + H+ [cytosol] + Phosphate [cytosol]
   Genes: oppA [EcSMS35_1897] and oppB [EcSMS35_1896] and oppC [EcSMS35_1895] and oppD [EcSMS35_1894] and oppF [EcSMS35_1893]
   MetaNetX MNXR95050

30. N-Acetyl-D-glucosamine(anhydrous)N-Acetylmuramyl-tetrapeptide L,D-carboxypeptidase (periplasmic)
   N-Acetyl-D-glucosamine(anhydrous)N-Acetylmuramyl-tetrapeptide + H2O -> D-Alanine + N-Acetyl-D-glucosamine(anhydrous)N-Acetylmuramyl-tripeptide  (periplasm)
   MetaNetX MNXR95547

31. Murein D,D-endopeptidase (murein5px4p) (periplasm)
   H2O + Two disacharide linked murein units, pentapeptide crosslinked tetrapeptide (A2pm->D-ala) (middle of chain) -> Two linked disacharide pentapeptide and tetrapeptide murein units (uncrosslinked, middle of chain)  (periplasm)
   Genes: dacB [EcSMS35_3478] or mepA [EcSMS35_2485] or pbpG [EcSMS35_0910]
   MetaNetX MNXR101436

32. Murein D,D-endopeptidase (murein4px4px4p) (periplasm)
   H2O + Three disacharide linked murein units (tetrapeptide crosslinked tetrapeptide (A2pm->D-ala) & tetrapeptide corsslinked tetrapeptide (A2pm->D-ala)) (middle of chain) -> Three disacharide linked murein units (tetrapeptide crosslinked tetrapeptide (A2pm->D-ala), one uncrosslinked tetrapaptide) (middle of chain)  (periplasm)
   Genes: dacB [EcSMS35_3478] or mepA [EcSMS35_2485] or pbpG [EcSMS35_0910]
   MetaNetX MNXR143211

33. Murein lytic transglycosylase (murein4px4p4p) (periplasm)
   Three disacharide linked murein units (tetrapeptide crosslinked tetrapeptide (A2pm->D-ala), one uncrosslinked tetrapaptide) (middle of chain) -> N-Acetyl-D-glucosamine(anhydrous)N-Acetylmuramyl-tetrapeptide + Two disacharide linked murein units, tetrapeptide corsslinked tetrapeptide (A2pm->D-ala) (middle of chain)  (periplasm)
   Genes: mltB [EcSMS35_2824] or mltE [EcSMS35_1955] or mltC [EcSMS35_3106] or EcSMS35_2712 or slt [EcSMS35_4943] or mltA [EcSMS35_2954]
   MetaNetX MNXR143248

34. Murein D,D-endopeptidase (murein4px4p) (periplasm)
   H2O + Two disacharide linked murein units, tetrapeptide corsslinked tetrapeptide (A2pm->D-ala) (middle of chain) -> Two linked disacharide tetrapeptide murein units (uncrosslinked, middle of chain)  (periplasm)
   Genes: dacB [EcSMS35_3478] or mepA [EcSMS35_2485] or pbpG [EcSMS35_0910]
   MetaNetX MNXR143210

35. Murein lytic transglycosylase (murein4p4p) (periplasm)
   Two linked disacharide tetrapeptide murein units (uncrosslinked, middle of chain) -> 2 N-Acetyl-D-glucosamine(anhydrous)N-Acetylmuramyl-tetrapeptide  (periplasm)
   Genes: EcSMS35_2712 or mltC [EcSMS35_3106] or slt [EcSMS35_4943] or mltA [EcSMS35_2954] or mltB [EcSMS35_2824] or mltE [EcSMS35_1955]
   MetaNetX MNXR143245

36. Murein L,D-endopeptidase (murein3px3p) (periplasm)
   H2O + Two disacharide linked murein units, tripeptide crosslinked tripeptide (A2pm->A2pm) (middle of chain) -> Two linked disacharide tripeptide murein units (uncrosslinked, middle of chain)  (periplasm)
   MetaNetX MNXR143242

37. Murein lytic transglycosylase (murein3p3p) (periplasm)
   Two linked disacharide tripeptide murein units (uncrosslinked, middle of chain) -> 2 N-Acetyl-D-glucosamine(anhydrous)N-Acetylmuramyl-tripeptide  (periplasm)
   Genes: mltE [EcSMS35_1955] or mltC [EcSMS35_3106] or EcSMS35_2712 or slt [EcSMS35_4943] or mltA [EcSMS35_2954] or mltB [EcSMS35_2824]
   MetaNetX MNXR143247

38. Murein L,D-endopeptidase (murein5px3p) (periplasm)
   H2O + Two disacharide linked murein units, pentapeptide corsslinked tripeptide (A2pm->A2pm) (middle of chain) -> Two linked disacharide pentapeptide and tripeptide murein units (uncrosslinked, middle of chain)  (periplasm)
   MetaNetX MNXR143243

Subsystem: Murein Recycling